Up Regulation, LDLR (low density lipoprotein receptor) leads to Increased, LDL uptake
Key event relationship 507, AOP-Wiki
Upstream event: Up Regulation, LDLR (low density lipoprotein receptor)
Downstream event: Increased, LDL uptake

Part of:
- AhR activation leading to hepatic steatosis (AOP 57)